# Cobalamin regulon

Organism: Chloroflexus sp. Y-400-fl
Source: RegPrecise 3
Regulator type: RNA regulatory element
Size: 14 genes in 3 operons
Method: comparative genomics reconstruction; positions are relative to the first gene's start codon

Regulated operons:
- cbrX-cbrY-cobC-cobS-cbrV. Element: ATCAGACCTGTCCTG... at -267 (score 37.6). Genes: cbrX (Chy400_1314): LPXTG-motif cell wall anchor domain protein; cbrY (Chy400_1313): hypothetical secreted protein, a putative component of B12 transporter, anchored in the membrane; cobC (Chy400_1312): Alpha-ribazole-5'-phosphate phosphatase (EC 3.1.3.73); cobS (Chy400_1311): Cobalamin 5'-phosphate synthase; cbrV (Chy400_1310): Transmembrane component CbrV of energizing module of predicted cobalamin ECF transporter.
- btuR-cobN-cobT-cbiM-cbiN. Element: CAAGTTCGTAGATCG... at -272 (score 62.1). Genes: btuR (Chy400_2789): Cob(I)alamin adenosyltransferase (EC 2.5.1.17); cobN (Chy400_2788): CobN component of cobalt chelatase involved in B12 biosynthesis; cobT (Chy400_2787): Nicotinate-nucleotide--dimethylbenzimidazole phosphoribosyltransferase (EC 2.4.2.21); cbiM (Chy400_2786): Substrate-specific component CbiM of cobalt ECF transporter; cbiN (Chy400_2785): Additional substrate-specific component CbiN of cobalt ECF transporter.
- btuF-cbiW-btuC-btuD. Element: CAAGTTCATATCGTC... at -421 (score 66.1). Genes: btuF (Chy400_0336): Vitamin B12 ABC transporter, B12-binding component BtuF; cbiW (Chy400_0337): ferredoxin-like protein; btuC (Chy400_0338): Vitamin B12 ABC transporter, permease component BtuC; btuD (Chy400_0339): Vitamin B12 ABC transporter, ATP-binding component BtuD.

Biological process: Cobalamin biosynthesis
Effector: Adenosylcobalamin
Regulator family: RF00174
Regulog: Cobalamin - Chloroflexia
